Reaction: H(+) + 16-Oxosteroid + NADPH = NADP(+) + 16alpha-Hydroxysteroid
Mass and charge balanced.

The same reaction in each source database:
- KEGG: 16alpha-Hydroxysteroid + NADP+ <=> 16-Oxosteroid + NADPH + H+
- ModelSEED: NADP + 16alpha-Hydroxysteroid = NADPH + H+ + 16-Oxosteroid

Names: 16alpha-hydroxysteroid:NADP+ 16-oxidoreductase; 16alpha-Hydroxysteroid:NADP+ 16-oxidoreductase; 16alpha-hydroxy steroid dehydrogenase; 16alpha-hydroxysteroid dehydrogenase; 16alpha-hydroxysteroid:NAD(P)+ 16-oxidoreductase; R03227
EC numbers: 1.1.1.147 (16alpha-hydroxysteroid dehydrogenase)
Source identifiers: KEGG R03227, ModelSEED rxn02308
MetaNetX MNXR108033
